Acetyl-CoA acetyltransferase, cytosolic (ACAT2, UniProt Q9BWD1)

Organism: Homo sapiens
EC: 2.3.1.9
Copies in the complex: 4

Reactions catalysed
2 Acetyl-CoA <=> Acetoacetyl-CoA + Coenzyme A
2 Acetyl-CoA <=> Acetoacetyl-CoA
2 Adenosine triphosphate + Ammonia + Carbon dioxide + Water => 2 Adenosine diphosphate + Phosphoric acid + Carbamoyl phosphate